Quercetin (part 3 of 11)
Rattus norvegicus, Comparative Toxicogenomics Database, MeSH D011794

- Quercetin promotes the reaction [Dexamethasone results in increased expression of CYP2E1 mRNA] (PMID 20501703)
- Quercetin promotes the reaction [Dexamethasone results in increased expression of CYP2E1 protein] (PMID 20501703)
- Quercetin inhibits the reaction [aluminum lactate results in decreased expression of CYTB mRNA] (PMID 26493151)
- Quercetin inhibits the reaction [Cadmium Chloride results in increased expression of DDIT3 mRNA] (PMID 38071864)
- Quercetin inhibits the reaction [Cadmium results in increased expression of DDIT3 mRNA] (PMID 35714484)
- Quercetin inhibits the reaction [Cadmium results in increased expression of DDIT3 protein] (PMID 35714484)
- Quercetin inhibits the reaction [Rotenone results in increased expression of DDIT3 protein] (PMID 27252111)
- Quercetin inhibits the reaction [Doxorubicin results in increased expression of DES protein] (PMID 29474904)
- Quercetin inhibits the reaction [Hydrogen Peroxide results in increased degradation of DFFA protein] (PMID 14505808)
- Quercetin inhibits the reaction [Cadmium Chloride results in decreased expression of DLG4 protein] (PMID 37460789)
- Quercetin inhibits the reaction [Chlorodiphenyl (54% Chlorine) results in increased expression of DRD1 mRNA] (PMID 21472459)
- Quercetin inhibits the reaction [Chlorodiphenyl (54% Chlorine) results in decreased expression of DRD2 mRNA] (PMID 21472459)
- Quercetin inhibits the reaction [Chlorodiphenyl (54% Chlorine) results in decreased expression of DRD3 mRNA] (PMID 21472459)
- Quercetin inhibits the reaction [Chlorodiphenyl (54% Chlorine) results in decreased expression of DRD4 mRNA] (PMID 21472459)
- Quercetin inhibits the reaction [Chlorodiphenyl (54% Chlorine) results in increased expression of DRD5 mRNA] (PMID 21472459)
- Quercetin inhibits the reaction [Oxygen deficiency results in decreased expression of ECHDC1 mRNA] (PMID 26476374)
- Quercetin inhibits the reaction [EDN1 protein results in increased expression of NCF1 mRNA] (PMID 18436224)
- Quercetin inhibits the reaction [EDN1 protein results in increased expression of NCF1 protein] (PMID 18436224)
- Quercetin inhibits the reaction [EGF protein results in decreased secretion of REN protein] (PMID 8491500)
- Quercetin inhibits the reaction [[Methylnitrosourea co-treated with Testosterone] results in increased expression of and results in increased phosphorylation of EGFR protein] (PMID 25164625)
- N-(2-(4-bromocinnamylamino)ethyl)-5-isoquinolinesulfonamide inhibits the reaction [Quercetin results in increased expression of EGR1 mRNA] (PMID 22174042)
- N-(2-(4-bromocinnamylamino)ethyl)-5-isoquinolinesulfonamide inhibits the reaction [Quercetin results in increased expression of EGR1 protein] (PMID 22174042)
- PRKACA protein affects the reaction [Quercetin results in increased expression of EGR1 mRNA] (PMID 22174042)
- PRKACA protein affects the reaction [Quercetin results in increased expression of EGR1 protein] (PMID 22174042)
- Quercetin promotes the reaction [EGR1 protein binds to GCLC promoter] (PMID 19798679, 22174042)
- SB 203580 inhibits the reaction [Quercetin results in increased expression of EGR1 mRNA] (PMID 22174042)
- SB 203580 inhibits the reaction [Quercetin results in increased expression of EGR1 protein] (PMID 22174042)
- Quercetin inhibits the reaction [Cadmium Chloride results in increased expression of EIF2A mRNA] (PMID 38071864)
- Quercetin inhibits the reaction [Cadmium results in increased expression of EIF2A protein] (PMID 35714484)
- Quercetin inhibits the reaction [Cadmium Chloride results in increased expression of EIF2AK3 mRNA] (PMID 38071864)
- Quercetin inhibits the reaction [Cadmium results in increased expression of EIF2AK3 mRNA] (PMID 35714484)
- Quercetin inhibits the reaction [Cadmium results in increased expression of EIF2AK3 protein] (PMID 35714484)
- Quercetin inhibits the reaction [cypermethrin results in increased expression of EIF2AK3 mRNA] (PMID 35876585)
- Quercetin inhibits the reaction [Vincristine results in increased expression of EIF2AK3 mRNA] (PMID 33038355)
- Quercetin inhibits the reaction [Cadmium results in increased expression of EIF2S1 mRNA] (PMID 35714484)
- Quercetin inhibits the reaction [Cadmium results in increased expression of ERN1 mRNA] (PMID 35714484)
- Quercetin inhibits the reaction [Cadmium results in increased expression of ERN1 protein] (PMID 35714484)
- Quercetin inhibits the reaction [Ceruletide results in increased expression of ERN1 mRNA] (PMID 26873426)
- Quercetin inhibits the reaction [Ceruletide results in increased expression of ERN1 protein] (PMID 26873426)
- Quercetin inhibits the reaction [cypermethrin results in increased expression of ERN1 mRNA] (PMID 35876585)
- Quercetin inhibits the reaction [[Sincalide co-treated with Palmitic Acid] results in increased expression of ERN1 protein] (PMID 26873426)
- Quercetin inhibits the reaction [Vincristine results in increased expression of ERN1 mRNA] (PMID 33038355)
- Quercetin affects the reaction [Doxorubicin affects the expression of ESR1 mRNA] (PMID 32810592)
- [Quercetin co-treated with Bucladesine] results in increased expression of ESR1 mRNA (PMID 23200735)
- Quercetin promotes the reaction [Atrazine results in increased expression of ESR1 mRNA] (PMID 23200735)
- Quercetin inhibits the reaction [estradiol 3-benzoate results in increased expression of FAS mRNA] (PMID 24316378)
- Quercetin inhibits the reaction [estradiol 3-benzoate results in increased expression of FAS protein] (PMID 24316378)
- Quercetin inhibits the reaction [estradiol 3-benzoate results in increased expression of FASLG mRNA] (PMID 24316378)
- Quercetin inhibits the reaction [estradiol 3-benzoate results in increased expression of FASLG protein] (PMID 24316378)
- Quercetin inhibits the reaction [Glucose results in increased expression of FASN protein] (PMID 23647015)
- Quercetin inhibits the reaction [Streptozocin results in increased expression of FASN mRNA] (PMID 23647015)
- Quercetin inhibits the reaction [Streptozocin results in increased expression of FASN protein] (PMID 23647015)
- Quercetin inhibits the reaction [Isoproterenol results in increased expression of FN1 protein] (PMID 24117263)
- Quercetin inhibits the reaction [Fructose results in increased expression of and affects the localization of FOXO1 protein] (PMID 23533474)
- Quercetin inhibits the reaction [Fructose results in increased expression of and results in increased phosphorylation of FOXO1 protein] (PMID 23533474)
- Quercetin inhibits the reaction [Vincristine results in decreased expression of FOXO1 mRNA] (PMID 33038355)
- Quercetin inhibits the reaction [Cadmium Chloride results in decreased expression of FSHB protein] (PMID 22356231)
- Quercetin inhibits the reaction [estradiol 3-benzoate results in decreased secretion of FSHB protein] (PMID 24316378)
- Quercetin inhibits the reaction [FSHB protein promotes the reaction [Atrazine results in increased expression of STAR mRNA]] (PMID 22372587)
- Quercetin inhibits the reaction [manganese chloride results in decreased expression of FSHB protein] (PMID 28040552)
- Quercetin inhibits the reaction [Petroleum results in increased expression of FSHB protein] (PMID 25046308)
- Quercetin analog inhibits the reaction [sodium arsenite results in decreased activity of G6PD protein] (PMID 20371363)
- Quercetin inhibits the reaction [Cadmium results in decreased expression of G6PD protein] (PMID 19615871)
- Quercetin inhibits the reaction [aluminum lactate results in decreased expression of GABPA mRNA] (PMID 26493151)
- Quercetin inhibits the reaction [aluminum lactate results in decreased expression of GABPA protein] (PMID 26493151)
- Quercetin inhibits the reaction [Atrazine results in increased expression of GATA4 mRNA] (PMID 22372587)
- [quercetin 3-O-glucuronide co-treated with 3-methylquercetin co-treated with Quercetin] results in increased expression of GCLC mRNA (PMID 25716194)
- [quercetin 3-O-glucuronide co-treated with 3-methylquercetin co-treated with Quercetin] results in increased expression of GCLC protein (PMID 25716194)
- Quercetin affects the reaction [Hydrogen Peroxide affects the reaction [[beta-glycerophosphoric acid co-treated with Ascorbic Acid co-treated with Dexamethasone] affects the expression of GCLC mRNA]] (PMID 27028516)
- Quercetin inhibits the reaction [lipopolysaccharide, Escherichia coli O111 B4 results in increased expression of GFAP mRNA] (PMID 38246289)
- Quercetin inhibits the reaction [lipopolysaccharide, Escherichia coli O111 B4 results in increased expression of GFAP protein] (PMID 38246289)
- Quercetin inhibits the reaction [Vincristine results in increased expression of GFAP protein] (PMID 33038355)
- Quercetin inhibits the reaction [Doxorubicin results in increased expression of GJA1 protein] (PMID 29474904)
- Quercetin inhibits the reaction [Levetiracetam results in increased expression of GJA1 protein] (PMID 37098359)
- Quercetin inhibits the reaction [Fructose results in decreased expression of GLUL protein] (PMID 24491314)
- Quercetin inhibits the reaction [difenoconazole results in increased activity of GOT1 protein] (PMID 28679351)
- Quercetin binds to and results in increased activity of GPR35 protein (PMID 20919992)
- [Quercetin co-treated with Vitamin E] inhibits the reaction [Cyclosporine results in increased activity of GPT protein] (PMID 17927767)
- Quercetin inhibits the reaction [17-(dimethylaminoethylamino)-17-demethoxygeldanamycin inhibits the reaction [Lipopolysaccharides results in increased activity of GPT protein]] (PMID 27224288)
- Quercetin inhibits the reaction [Acetaminophen affects the activity of GPT protein] (PMID 20804811)
- Quercetin inhibits the reaction [Cadmium Chloride results in increased activity of GPT protein] (PMID 22356231)
- Quercetin inhibits the reaction [Cadmium results in increased activity of GPT protein] (PMID 35714484)
- Quercetin inhibits the reaction [Carbon Tetrachloride results in increased activity of GPT protein] (PMID 22989100)
- Quercetin inhibits the reaction [Cyclophosphamide results in increased activity of GPT protein] (PMID 34748891)
- Quercetin inhibits the reaction [Cyclosporine results in increased activity of GPT protein] (PMID 17927767)
- Quercetin inhibits the reaction [[Dietary Carbohydrates co-treated with Dietary Fats] results in increased activity of GPT protein] (PMID 22535755)
- Quercetin inhibits the reaction [difenoconazole results in increased activity of GPT protein] (PMID 28679351)
- Quercetin inhibits the reaction [Food Additives results in increased activity of GPT protein] (PMID 16758767)
- Quercetin inhibits the reaction [Methotrexate results in increased activity of GPT protein] (PMID 39988050)
- Quercetin inhibits the reaction [Vincristine results in increased activity of GPT protein] (PMID 36808657)
- [Chitosan analog co-treated with Quercetin] inhibits the reaction [ochratoxin A results in decreased expression of GPX1 mRNA] (PMID 27923682)
- [Chitosan analog co-treated with Quercetin] results in increased expression of GPX1 mRNA (PMID 27923682)
- Quercetin analog inhibits the reaction [Rotenone results in increased expression of GPX1 mRNA] (PMID 17079513)
- Quercetin inhibits the reaction [Atrazine results in increased expression of GPX1 mRNA] (PMID 23070809, 23132811)
- Quercetin inhibits the reaction [Cyclophosphamide results in decreased activity of GPX1 protein] (PMID 35906875)
- Quercetin inhibits the reaction [difenoconazole results in decreased activity of GPX1 protein] (PMID 28679351)
- Quercetin inhibits the reaction [Doxorubicin results in decreased activity of GPX1 protein] (PMID 30636491)
- Quercetin inhibits the reaction [estradiol 3-benzoate results in decreased expression of GPX1 mRNA] (PMID 24316378)
- Quercetin inhibits the reaction [Levetiracetam results in decreased expression of GPX1 protein] (PMID 37098359)
- Quercetin inhibits the reaction [ochratoxin A results in decreased expression of GPX1 mRNA] (PMID 27923682)
- Quercetin inhibits the reaction [Rotenone results in decreased activity of GPX1 protein] (PMID 35337893)
- Quercetin inhibits the reaction [Rotenone results in increased expression of GPX1 mRNA] (PMID 17070561)
- Quercetin inhibits the reaction [Cadmium Chloride results in decreased expression of GRIN1 mRNA] (PMID 37460789)
- Quercetin inhibits the reaction [Cadmium Chloride results in decreased expression of GRIN1 protein] (PMID 37460789)
- Quercetin inhibits the reaction [Cadmium Chloride results in decreased expression of GRIN2A mRNA] (PMID 37460789)
- Quercetin inhibits the reaction [Cadmium Chloride results in decreased expression of GRIN2A protein] (PMID 37460789)
- Quercetin inhibits the reaction [Cadmium Chloride results in increased expression of GRP78 mRNA] (PMID 38071864)
- Quercetin inhibits the reaction [Methotrexate results in increased expression of GSDME protein] (PMID 39988050)
- Quercetin inhibits the reaction [Cadmium Chloride results in decreased phosphorylation of GSK3B protein] (PMID 37460789)
- Quercetin inhibits the reaction [[Methylnitrosourea co-treated with Testosterone] results in decreased expression of GSK3B protein] (PMID 25164625)
- Quercetin inhibits the reaction [[Streptozocin co-treated with Dietary Fats] results in increased expression of GSK3B protein] (PMID 34922902)
- Quercetin inhibits the reaction [[Warfarin co-treated with Vitamin K] results in increased phosphorylation of GSK3B protein] (PMID 23117658)
- Quercetin analog inhibits the reaction [sodium arsenite results in decreased activity of GSR protein] (PMID 20371363)
- Quercetin inhibits the reaction [Atrazine results in increased expression of GSR mRNA] (PMID 23070809, 23132811)
- Quercetin inhibits the reaction [Cadmium Chloride results in decreased activity of GSR protein] (PMID 16962696)
- Quercetin inhibits the reaction [Cadmium results in decreased activity of GSR protein] (PMID 16962696, 23543441, 24952260)
- Quercetin inhibits the reaction [Cadmium results in decreased expression of GSR protein] (PMID 19615871)
- Quercetin inhibits the reaction [Cisplatin results in decreased activity of GSR protein] (PMID 25737657)
- Quercetin inhibits the reaction [Cisplatin results in decreased expression of GSR mRNA] (PMID 25737657)
- Quercetin inhibits the reaction [ferric nitrilotriacetate results in decreased activity of GSR protein] (PMID 15198074)
- Quercetin inhibits the reaction [sodium arsenite results in decreased activity of GSR protein] (PMID 25539033)
- titanium dioxide affects the reaction [Quercetin results in decreased activity of GSR protein] (PMID 25578686)
- titanium dioxide affects the reaction [Quercetin results in increased activity of GSR protein] (PMID 25578686)
- Quercetin inhibits the reaction [Atrazine results in increased expression of GSTP1 mRNA] (PMID 23070809)
- Quercetin inhibits the reaction [Atrazine results in increased expression of GSTP2 mRNA] (PMID 23132811)
- Quercetin inhibits the reaction [Doxorubicin results in increased expression of H2AX protein modified form] (PMID 24902966)
- Quercetin inhibits the reaction [Sodium Nitrite results in increased expression of HIF1A protein] (PMID 28000380)
- [Quercetin co-treated with alpha-Tocopherol] inhibits the reaction [Cadmium results in increased activity of HMGCR protein] (PMID 21535577)
- [Quercetin co-treated with alpha-Tocopherol] inhibits the reaction [Isoproterenol results in increased activity of HMGCR protein] (PMID 19595682)
- 2-(2-amino-3-methoxyphenyl)-4H-1-benzopyran-4-one inhibits the reaction [Quercetin results in increased expression of HMOX1 mRNA] (PMID 22056766, 24331699)
- 4-(4-fluorophenyl)-2-(4-hydroxyphenyl)-5-(4-pyridyl)imidazole inhibits the reaction [Quercetin results in increased expression of HMOX1 protein] (PMID 15118350)
- Cycloheximide inhibits the reaction [Quercetin results in increased expression of HMOX1 protein] (PMID 15118350, 16647178)
- Dactinomycin inhibits the reaction [Quercetin results in increased expression of HMOX1 mRNA] (PMID 15118350)
- Dactinomycin inhibits the reaction [Quercetin results in increased expression of HMOX1 protein] (PMID 16647178)
- HMOX1 protein affects the reaction [Quercetin results in decreased susceptibility to Ethanol] (PMID 22056766)
- Hydrogen Peroxide affects the reaction [Quercetin affects the reaction [[beta-glycerophosphoric acid co-treated with Ascorbic Acid co-treated with Dexamethasone] affects the expression of HMOX1 mRNA]] (PMID 27028516)
- Hydrogen Peroxide affects the reaction [Quercetin affects the reaction [[beta-glycerophosphoric acid co-treated with Ascorbic Acid co-treated with Dexamethasone] affects the expression of HMOX1 protein]] (PMID 27028516)
- pyrazolanthrone inhibits the reaction [Quercetin results in increased expression of HMOX1 mRNA] (PMID 22056766)
- [quercetin 3-O-glucuronide co-treated with 3-methylquercetin co-treated with Quercetin] results in increased expression of HMOX1 mRNA (PMID 25716194)
- [quercetin 3-O-glucuronide co-treated with 3-methylquercetin co-treated with Quercetin] results in increased expression of HMOX1 protein (PMID 25716194)
- Quercetin affects the reaction [[beta-glycerophosphoric acid co-treated with Ascorbic Acid co-treated with Dexamethasone] affects the expression of HMOX1 mRNA] (PMID 27028516)
- Quercetin affects the reaction [[beta-glycerophosphoric acid co-treated with Ascorbic Acid co-treated with Dexamethasone] affects the expression of HMOX1 protein] (PMID 27028516)
- Quercetin affects the reaction [Hydrogen Peroxide affects the reaction [[beta-glycerophosphoric acid co-treated with Ascorbic Acid co-treated with Dexamethasone] affects the expression of HMOX1 protein]] (PMID 27028516)
- [Quercetin co-treated with Diethylhexyl Phthalate] results in decreased expression of HMOX1 mRNA (PMID 35510228)
- Quercetin inhibits the reaction [Cadmium Chloride results in decreased expression of HMOX1 protein] (PMID 37460789)
- Quercetin inhibits the reaction [Cyclophosphamide results in increased expression of HMOX1 mRNA] (PMID 37419146)
- Quercetin inhibits the reaction [cypermethrin results in decreased expression of HMOX1 mRNA] (PMID 35876585)
- Quercetin inhibits the reaction [[Dietary Carbohydrates co-treated with Dietary Fats] results in decreased expression of HMOX1 protein] (PMID 22535755)
- Quercetin inhibits the reaction [Glucose results in decreased expression of HMOX1 mRNA] (PMID 23770986)
- Quercetin inhibits the reaction [Glucose results in decreased expression of HMOX1 protein] (PMID 23770986)
- Quercetin inhibits the reaction [Paraquat results in increased expression of HMOX1] (PMID 20600150)
- Quercetin inhibits the reaction [Vincristine results in decreased activity of HMOX1 protein] (PMID 33038355)
- Quercetin inhibits the reaction [Vincristine results in decreased expression of HMOX1 protein] (PMID 36808657)
- Quercetin results in increased expression of and results in increased activity of HMOX1 protein (PMID 22056766)
- SB 203580 inhibits the reaction [Quercetin results in increased expression of HMOX1 mRNA] (PMID 22056766)
- Wortmannin inhibits the reaction [Quercetin results in increased expression of HMOX1 mRNA] (PMID 22056766)
- Quercetin inhibits the reaction [Levetiracetam results in decreased expression of HMOX2 protein] (PMID 37098359)
- Quercetin inhibits the reaction [Toluene 2,4-Diisocyanate results in increased expression of HRH1 mRNA] (PMID 23333628)
- Quercetin inhibits the reaction [Fenitrothion results in decreased expression of HSD17B3 mRNA] (PMID 26264430)
- Quercetin inhibits the reaction [Zinc Oxide analog results in decreased expression of HSD17B3 mRNA] (PMID 27111109)
- Quercetin inhibits the reaction [Fenitrothion results in decreased expression of HSD3B2 mRNA] (PMID 26264430)
- Quercetin inhibits the reaction [Zinc Oxide analog results in decreased expression of HSD3B6 mRNA] (PMID 27111109)
- Quercetin inhibits the reaction [Oxygen deficiency results in decreased expression of HSPA4L mRNA] (PMID 26476374)
- Quercetin inhibits the reaction [Cadmium results in increased expression of HSPA5 mRNA] (PMID 35714484)
- Quercetin inhibits the reaction [Cadmium results in increased expression of HSPA5 protein] (PMID 35714484)
- Quercetin inhibits the reaction [Vincristine results in increased expression of HSPA5 mRNA] (PMID 33038355)
- Quercetin inhibits the reaction [sodium arsenite results in increased expression of HSPA8 protein] (PMID 10216529)
- Quercetin inhibits the reaction [Monocrotaline results in increased expression of HTR2A mRNA] (PMID 25460361)
- 2-(2-amino-3-methoxyphenyl)-4H-1-benzopyran-4-one inhibits the reaction [Quercetin results in increased expression of IBSP mRNA] (PMID 26053266)
- 4-(4-fluorophenyl)-2-(4-hydroxyphenyl)-5-(4-pyridyl)imidazole inhibits the reaction [Quercetin results in increased expression of IBSP mRNA] (PMID 26053266)
- Quercetin affects the reaction [Hydrogen Peroxide affects the reaction [[beta-glycerophosphoric acid co-treated with Ascorbic Acid co-treated with Dexamethasone] affects the expression of IBSP mRNA]] (PMID 27028516)
- Quercetin inhibits the reaction [Oxygen deficiency results in increased expression of ID1 mRNA] (PMID 26476374)
- Quercetin inhibits the reaction [Oxygen deficiency results in increased expression of ID2 mRNA] (PMID 26476374)
- Quercetin inhibits the reaction [Cyclophosphamide results in increased activity of IDO1 protein] (PMID 35906875)
- Quercetin inhibits the reaction [Cyclophosphamide results in increased expression of and results in increased activity of IDO1 protein] (PMID 35906875)
- Quercetin inhibits the reaction [Cyclophosphamide results in increased expression of IDO1 protein] (PMID 34748891)
- Quercetin inhibits the reaction [Cyclophosphamide results in increased expression of IFNG protein] (PMID 35906875)
- Quercetin inhibits the reaction [[IL1B protein co-treated with IFNG protein] affects the localization of and results in increased activity of NFKB1 protein] (PMID 18090225)
- Quercetin inhibits the reaction [[IL1B protein co-treated with IFNG protein] affects the localization of and results in increased activity of RELA protein] (PMID 18090225)
- Quercetin inhibits the reaction [[IL1B protein co-treated with IFNG protein] results in decreased secretion of INS1 protein] (PMID 18090225)
- Quercetin inhibits the reaction [[IL1B protein co-treated with IFNG protein] results in increased abundance of Nitric Oxide] (PMID 18090225)
- Quercetin inhibits the reaction [[IL1B protein co-treated with IFNG protein] results in increased degradation of NFKBIA protein] (PMID 18090225)
- Quercetin inhibits the reaction [[IL1B protein co-treated with IFNG protein] results in increased expression of NOS2 mRNA] (PMID 18090225)
- Quercetin inhibits the reaction [[IL1B protein co-treated with IFNG protein] results in increased expression of NOS2 protein] (PMID 18090225)
- Quercetin inhibits the reaction [[TNF protein co-treated with IL1B protein co-treated with IFNG protein] affects the localization of RELA protein] (PMID 23138875)
- Quercetin inhibits the reaction [[TNF protein co-treated with IL1B protein co-treated with IFNG protein] results in decreased expression of NFKBIA protein] (PMID 23138875)
- Quercetin inhibits the reaction [[TNF protein co-treated with IL1B protein co-treated with IFNG protein] results in increased cleavage of PARP1 protein] (PMID 23138875)
- Quercetin inhibits the reaction [[TNF protein co-treated with IL1B protein co-treated with IFNG protein] results in increased expression of NOS2 protein] (PMID 23138875)
- Quercetin promotes the reaction [[Lipopolysaccharides co-treated with IFNG protein co-treated with TNF protein] results in increased expression of SOD2 protein] (PMID 16366677)
- Quercetin inhibits the reaction [Fructose results in increased phosphorylation of IKBKB protein] (PMID 24491314)
- Quercetin inhibits the reaction [Rotenone results in increased expression of IKBKB mRNA] (PMID 35337893)
- Quercetin inhibits the reaction [Isoproterenol results in decreased expression of IL10 protein] (PMID 27527349)
- Quercetin inhibits the reaction [Fructose results in increased expression of IL18 protein] (PMID 22426011)
- Quercetin inhibits the reaction [Streptozocin results in increased expression of IL18 protein] (PMID 23647015)
- Quercetin inhibits the reaction [Ceruletide results in increased expression of IL1B mRNA] (PMID 26873426)
- Quercetin inhibits the reaction [cypermethrin results in increased expression of IL1B mRNA] (PMID 35876585)
- Quercetin inhibits the reaction [Dehydroepiandrosterone results in increased expression of IL1B protein] (PMID 27634381)
- Quercetin inhibits the reaction [Dietary Fats promotes the reaction [Ceruletide results in increased expression of IL1B mRNA]] (PMID 26873426)
- Quercetin inhibits the reaction [Doxorubicin results in increased expression of IL1B mRNA] (PMID 25411067)
- Quercetin inhibits the reaction [Fructose results in increased expression of IL1B protein] (PMID 22426011, 24491314)
- Quercetin inhibits the reaction [Glucose results in increased expression of IL1B protein] (PMID 23647015)
- Quercetin inhibits the reaction [IL1B protein affects the localization of RELA protein] (PMID 22221676)
- Quercetin inhibits the reaction [IL1B protein inhibits the reaction [Adenosine Triphosphate results in increased secretion of INS1 protein]] (PMID 22221676)
- Quercetin inhibits the reaction [IL1B protein results in decreased expression of NOS2 mRNA] (PMID 22221676)
- Quercetin inhibits the reaction [IL1B protein results in decreased expression of NOS2 protein] (PMID 22221676)
- Quercetin inhibits the reaction [IL1B protein results in increased degradation of NFKBIA protein] (PMID 15930438)
- Quercetin inhibits the reaction [IL1B protein results in increased expression of NOS2 mRNA] (PMID 15930438)
- Quercetin inhibits the reaction [IL1B protein results in increased expression of NOS2 protein] (PMID 15930438)
- Quercetin inhibits the reaction [IL1B protein results in increased phosphorylation of NFKBIA protein] (PMID 22221676)
- Quercetin inhibits the reaction [lead acetate results in increased expression of IL1B protein] (PMID 22728154)
- Quercetin inhibits the reaction [Levetiracetam results in increased activity of IL1B protein] (PMID 37098359)
- Quercetin inhibits the reaction [lipoteichoic acid results in increased expression of IL1B] (PMID 20685402)
- Quercetin inhibits the reaction [Methotrexate results in increased expression of IL1B protein] (PMID 39988050)
- Quercetin inhibits the reaction [[Sincalide co-treated with Palmitic Acid] results in increased expression of IL1B protein] (PMID 26873426)
- Quercetin inhibits the reaction [Streptozocin results in increased expression of IL1B protein] (PMID 23647015)
- Quercetin inhibits the reaction [Toluene 2,4-Diisocyanate results in increased expression of IL4 mRNA] (PMID 23333628)
- [Dietary Fats co-treated with Streptozocin co-treated with Quercetin] affects the expression of IL6 mRNA (PMID 21439094)
- [Dietary Fats co-treated with Streptozocin co-treated with Quercetin] affects the expression of IL6 protein (PMID 21439094)
- Quercetin inhibits the reaction [17-(dimethylaminoethylamino)-17-demethoxygeldanamycin inhibits the reaction [Lipopolysaccharides results in increased expression of IL6 protein]] (PMID 27224288)
- Quercetin inhibits the reaction [Carbon Tetrachloride results in increased expression of IL6 mRNA] (PMID 22989100)
- Quercetin inhibits the reaction [Ceruletide results in increased expression of IL6 mRNA] (PMID 26873426)
- Quercetin inhibits the reaction [Cyclophosphamide results in increased expression of IL6 protein] (PMID 34748891, 35906875)
- Quercetin inhibits the reaction [cypermethrin results in increased expression of IL6 mRNA] (PMID 35876585)
